Caption: Enzyme abbreviations: DXS, 1-deoxy-D-xylulose-5-phosphate synthase; IPP, isopentenyl pyrophosphate; DMAPP, dimethylallyl pyrophosphate; IDI1, isopentenyl diphosphate isomerase 1; CPR, cytochrome P450 reductase; G10H, geraniol 10-hydroxylase; UGT8, UDP-sugar glucosyltransferase 8, 7-DLH, 7-deoxyloganic acid hydroxylase; LAMT, loganic acid O-methyltransferase; SLS, secologanin synthase; AS, anthranilate synthase; TDC, tryptophan decarboxylase; STR, strictosidine synthase; SGD, strictosidine glucosidase; T16H, tabersonine 16-hydroxylase; 16OMT, 16-hydoxytabersonine-O-methyltransferase; NMT, N-methyltransferase; D4H, desacetoxyvindoline-4-hydroxylase; DAT, deacetylvindoline-4-O-acetyltransferase; and PRX, vacuolar class III peroxidase.
Paper: Fungal endophytes of Catharanthus roseus enhance vindoline content by modulating structural and regulatory genes related to terpenoid indole alkaloid biosynthesis. Shiv S. Pandey, et al. Sci Rep. 2016;6:26583. PMC4879578, F1
Pathway figure: Fungal endophytes of Catharanthus roseus enhance vindoline content by modulating structural and regulatory genes related to terpenoid indole alkaloid biosynthesis
